Cplx2 (MGI:MGI:104726)
Organism: Mus musculus
Type: Gene Ontology causal activity model

Annotated activities:
- Cplx2 has syntaxin-1 binding [PMID 7553862]
Other statements:
- Cplx2 (located in dendrite) [PMID 7553862]
- Cplx2 (located in neuronal cell body) [PMID 7553862]
- Cplx2 (located in synapse) [PMID 7553862]